D-5-O-Methyl-2,3,5/4,6-pentahydroxycyclohexanone (cpd00951) in ModelSEED biochemistry

formula C7H12O6, charge 0, mass 192.0; SMILES CO[C@H]1[C@H](O)[C@@H](O)[C@@H](O)C(=O)[C@@H]1O; InChIKey VKPFEZAOAAZDPP-QCNSFQOVSA-N

Synonyms: (2R,3R,4R,5S,6R)-2,3,4,6-tetrahydroxy-5-methoxycyclohexanone; 2D-5-O-methyl-2,3,5/4,6-pentahydroxycyclohexanone; 2D-5-O-Methyl-2,3,5/4,6-pentahydroxycyclohexanone; 5D-5-O-Methyl-2,3,5/4,6-pentahydroxycyclohexanone; myo-inosose-1

KEGG C01295; MetaCyc PENTAHYDROXYCYCLOHEXANONE; ChEBI 16058

Formed in:
- NAD + Sequoyitol <=> NADH + H+ + D-5-O-Methyl-2,3,5/4,6-pentahydroxycyclohexanone (rxn02500, EC 1.1.1.143)
- NADP + D-Pinitol <=> NADPH + H+ + D-5-O-Methyl-2,3,5/4,6-pentahydroxycyclohexanone (rxn02501, EC 1.1.1.142)